Pathway figure: Personalized Management of Pheochromocytoma and Paraganglioma
Paper: Personalized Management of Pheochromocytoma and Paraganglioma. Svenja Nölting, et al. Endocr Rev. 2022 Apr;43(2):199-239. PMC8905338, F5
Text mining of the figure suggests these Homo sapiens genes: EGFR, FGFR1, RET, MERTK, TMEM127, NF1, MAX, HDAC1, SSTR2

Caption: Gene mutations leading to an activation of kinase signaling pathways (cluster 2) and derived molecular targets for a personalized therapy. Mutations in RET, NF1, HRAS, TMEM127, MAX, FGFR1, Met, MERTK, BRAF and NGFR activate phosphatidylinositol-3-kinase (PI3K)/AKT, mammalian target of rapamycin (mTORC1)/p70S6 kinase (p70S6K), and RAS/RAF/ERK signaling pathways. Highlighted in red are potential drugs that address the molecular changes in cluster 2 PPGLs and are in preclinical and clinical evaluation. Molecular-targeted signaling pathway inhibitors (alone and in combination) might be specifically effective in these tumors. Moreover, similar to cluster 1, cluster 2 PPGLs provide the somatostatin receptor (possibly lower expression compared to cluster 1) and the norepinephrine transporter (possibly higher expression compared to cluster 1) as potential targets for the treatment of these tumors. Immune checkpoint inhibitors and drugs addressing DNA repair and synthesis mechanisms are furthermore under evaluation.
